Organism: Homo sapiens
Category: Metabolic

Description
Dextromethorphan is an antitussive drug used as a cough suppressant in most over-the-counter cough medication such as cough syrup or drugs such as dayquil. Dextromethorphan is taken orally and digested then from the intestine it is transported by P-glycoprotein into the blood. From the blood it travels to the liver where it is transported in via P-glycoprotein again. Once in the liver it is metabolized on the endoplasmic reticulum membrane into Dextrophan by cytochrome P450 2D6 or cytochrome P450 2C9. Dextrophan is also a drug that functions in a similar way to Dextromethorphan. Dextrophan is metabolized into 3-Hydroxymorphinan by cytochrome P450 3A4 or cytochrome P450 2D6 as well as being metabolized into dextrorphan O-glucuronide by UDP-glucuronosyltransferase 2B4, UDP-glucuronosyltransferase 2B7, UDP-glucuronosyltransferase 2B15, or UDP-glucuronosyltransferase 2B17. 3-Hydroxymorphinan is metabolized into 3-Hydroxymorphinan O-glucuronide by UDP-glucuronosyltransferase 2B4, UDP-glucuronosyltransferase 2B7, UDP-glucuronosyltransferase 2B15, or UDP-glucuronosyltransferase 2B17. Two reactions occur outside the membrane of the endoplasmic reticulum in the cytosol. One is the metabolism of dextrophan into dextrorphan sulfate likely by a sulfotransferase so a sulfate is added onto dextrophan, making it easier to be excreted in the urine. 3-Hydroxymorphinan is also metabolized by a sulfotransferase into 3-Hydroxymorphinan sulfate in the cytosol of the liver. All of these metabolites leave the liver through P-glycoprotein or another liver transporter for drugs and enter the blood. They then travel to the kidney where 95% is excreted as metabolites, only a small portion remaining as the original dextromethorphan.

Proteins
Cytochrome P450 2C9 (CYP2C9, P11712); Cytochrome P450 2D6 (CYP2D6, P10635); UDP-glucuronosyltransferase 2B17 (UGT2B17, O75795); UDP-glucuronosyltransferase 2B7 (UGT2B7, P16662); Bile salt sulfotransferase (SULT2A1, Q06520)

Genes in the diagram
ABCB1

Compounds and other labels in the diagram
3-Methoxymorphinan; Dextromethorphan; Dextrorphan O-glucuronide; Liver; Sulfate

References
PMID 12756205, PMID 2827463, PMID 3697070, PMID 14702039, PMID 2574001, PMID 15768052, PMID 21289075, PMID 18992858

Pathway: Dextromethorphan metabolism (SMP0125172)